Wdr45b, WD repeat domain 45B (Rattus norvegicus)

Lipid-related gene in the LIPID MAPS Proteome Database (LMP013422). Gene ID 360682. UniProt Q2MCP5.

Synonyms: WIPI-3; Wdr45l; RGD1305141;
Alternate names: WD repeat domain phosphoinositide-interacting protein 3; Wdr45 like; D16Bwg0193e;
Map Location: 10q32.3
Domains: WD40-repeat-containing domain; WD40/YVTN repeat-like-containing domain; WD40_repeat